Curated chemical-gene interactions, Comparative Toxicogenomics Database
Organism: Cavia porcellus

Interactions in context:
- the compound inhibits the reaction [[Lithocholic Acid binds to and results in increased activity of GPBAR1 protein] which results in decreased transport of Calcium] (PMID 20624794)
- the compound inhibits the reaction [[Taurochenodeoxycholic Acid binds to and results in increased activity of GPBAR1 protein] which results in decreased transport of Calcium] (PMID 20624794)

Compound: KT 5720 (MeSH C057416)
